Protein lipoylation via endogenous pathway in Bartonella quintana (strain Toulouse) (Rochalimaea quintana)

Class: Protein modification

Sub-pathway: protein N(6)-(lipoyl)lysine from octanoyl-[acyl-carrier-protein]
Step 1 of 2: Octanoyltransferase, gene lipB (BQ06600), UniProt Q6FZQ9, EC 2.3.1.181
  octanoyl-[ACP] + L-lysyl-[protein] = N(6)-octanoyl-L-lysyl-[protein] + holo-[ACP] + H(+) [RHEA:17665]
  Location: Cytoplasm
  Evidence for the pathway: by sequence model
Step 2 of 2: Lipoyl synthase, gene lipA (BQ04950), UniProt Q6G166, EC 2.8.1.8
  [[Fe-S] cluster scaffold protein carrying a second [4Fe-4S](2+) cluster] + N(6)-octanoyl-L-lysyl-[protein] + 2 oxidized [2Fe-2S]-[ferredoxin] + 2 S-adenosyl-L-methionine + 4 H(+) = [[Fe-S] cluster scaffold protein] + N(6)-[(R)-dihydrolipoyl]-L-lysyl-[protein] + 4 Fe(3+) + 2 hydrogen sulfide + 2 5'-deoxyadenosine + 2 L-methionine + 2 reduced [2Fe-2S]-[ferredoxin] [RHEA:16585]
  Cofactors: [4Fe-4S] cluster
  Location: Cytoplasm
  Evidence for the pathway: by sequence model
